Hotairm1 mouse PMID:35022270
Organism: Mus musculus
Type: Gene Ontology causal activity model

Activities:
1. activity of Hotairm1 [direct assay: PMID 35022270]
   is causally upstream of or within Notch signaling pathway [direct assay: PMID 35022270]

2. activity of Hotairm1 [direct assay: PMID 35022270]
   is causally upstream of or within immune response [direct assay: PMID 35022270]

3. activity of Hotairm1 [direct assay: PMID 35022270]
   is causally upstream of or within T cell differentiation [direct assay: PMID 35022270]

4. activity of Hotairm1 [mutant phenotype: PMID 35022270]
   is causally upstream of or within step 5 (gene expression) [mutant phenotype: PMID 35022270]

5. gene expression
   occurs in: lung [PMID 35022270]
Other statements:
- Hotairm1
- T cell differentiation
- molecular_function

Gene products: Hotairm1